TXNIP: innate immunity interactions
Curated in InnateDB. Organism: Homo sapiens.

- TXN interacts with TXNIP (physical association). coimmunoprecipitation, monocyte, peripheral blood, PMID 20023662; affinity chromatography technology, PMID 21705327
- TXNIP interacts with FOXO1 (physical association). chromatin immunoprecipitation assay, hepatocyte, hepatoma cell line, PMID 24112473
- TXNIP interacts with NLRP3 (physical association). coimmunoprecipitation, monocyte, peripheral blood, PMID 20023662; anti bait coimmunoprecipitation, monocyte, histiocytic lymphoma cell, PMID 24217221